ALPHA DOX2, alpha dioxygenase (Arabidopsis thaliana)

Lipid-related gene in the LIPID MAPS Proteome Database (LMP009843). Gene ID 843703. UniProt Q9C9U3.

Synonyms: alpha dioxygenase; ALPHA DOX2; F25P22.10; F25P22_10
Alternate names: alpha dioxygenase
EC Number: 1.14.99.-
Summary: Encodes an alpha dioxygenase. Recombinant protein catalyzes the conversion of a wide range of fatty acids into 2(R)-hydroperoxy derivatives.
Function: Alpha-dioxygenase that catalyzes the primary oxygenation of fatty acids into oxylipins. May be involved in the senescence process. {ECO:0000269 PubMed:19759339}.
Similarity: Belongs to the peroxidase family. {ECO:0000255 PROSITE-ProRule:PRU00298}.
Tissue Specificity: Expressed in seedlings (cotyledons, young leaves, and hypocotyls), flowers, siliques and old leaves. {ECO:0000269 PubMed:17369372, ECO:0000269 PubMed:19759339}.
BioCyc pathways: fatty acid alpha-oxidation I
GO function: dioxygenase activity (IEA); heme binding (IEA); metal ion binding (IEA); peroxidase activity (IEA)
GO process: oxylipin biosynthetic process (IEA); response to oxidative stress (IEA)
Domains: Haem peroxidase, animal; Haem_peroxidase